Caption: Mapping of altered transcripts related to spliceosome pathway during 32.5 mmol/L and 65.0 mmol/L salinity treatments
Paper: Transcriptome Analysis and Physiological Response to Salinity Stress in Adzuki Bean (Vigna angularis) at the Seedling Stage. Baomei Wu, et al. Plants (Basel). 2025 Sep;14(17). PMC12430418, F10
Pathway figure: Mapping of altered transcripts related to spliceosome pathway during 32
